A compound

Properties:
  Formula: C15H24
  Exact mass: 204.1878
  Mol weight: 204.35

Reactions:
  trans,trans-Farnesyl diphosphate <=> this compound + Diphosphate (R08695, EC 4.2.3.47)

Pathways:
  Sesquiterpenoid and triterpenoid biosynthesis (map00909)
  Biosynthesis of secondary metabolites (map01110)

Classification:
  Lipids > FA  Fatty acyls > FA11 Hydrocarbons
  Phytochemical compounds > Terpenoids > Sesquiterpenoids (C15) > Farnesenes

Name of this compound: beta-Farnesene
KEGG compound C09666
Also called: (E)-beta-Farnesene

Cross-references:
  CAS: 18794-84-8
  PubChem: 11856
  ChEBI: 10418
  LIPIDMAPS: LMFA11000040
  KNApSAcK: C00003131
  NIKKAJI: J10.900B
